Predicted human protein complexes, hu.MAP 2.0, confidence level 4 of 5 (1 is the highest)

Complex 02407: SNX8, POR
Complex 02408: SARAF, DERL2, MCUR1, STOM, FAF2
Complex 02416: FAM193A, PELI1, MDM4
Complex 02419: SKIC8, CDC73, ELOA, PAF1, CTR9, LEO1
Complex 02424: SMN1;SMN2, GEMIN8, GEMIN7, GEMIN5, GEMIN4, GEMIN6, GEMIN2, LSM11, DDX20, SMN1
Complex 02426: C1RL, C1R, C1S
Complex 02427: DPYSL3, DPYSL5, DPYSL4
Complex 02428: DNAAF10, MARCHF9, TIPARP, PIH1D1, PFDN4, PFDN2, PFDN1, PFDN6, RPAP3, PFDN5, PDRG1, VBP1, URI1, UXT
Complex 02430: CYP27A1, TUBAL3, TXNDC9, CCT6B
Complex 02435: SMG9, SMG8
Complex 02438: FAM120B, FLCN
Complex 02440: ENGASE, GNS
Complex 02441: RNASE1, RNASE7, RNASE3, RNH1, ANG
Complex 02447: SH3BP4, PTPRS, NTRK3
Complex 02452: RAD51B, RAD51D, XRCC2
Complex 02454: MAPK8IP1, HOXC8, TTLL4
Complex 02457: HNRNPA0, SAPCD2, CALD1, GPSM1, NUMA1, BRD4
Complex 02462: HSD17B6, ATP2B4, ATP2B3, ATP2B1
Complex 02468: GIGYF2, EIF4E2
Complex 02472: CAVIN1, RHBDL1, MAGI3, MAGI2, TCL1B
Complex 02475: KRT10, KRT2
Complex 02476: CAMK2A, CAMK2G, CAMK2B, CAMK2D, UNG
Complex 02479: FAM174A, TMEM168
Complex 02481: ANKRD44, ANKRD28, ANKRD52, PPP6R1, PPP6R3, PPP6R2, PPP6C, USP10
Complex 02493: UBAP2L, YTHDF2, CELF2, LARP4, HEXA
Complex 02495: TRABD, NME3, NME2, NME4
Complex 02496: SERPINB10, CPA6
Complex 02497: SNRPB2, PRPF31, AKAP7, PRPF4, SART3, PRPF3, LSM5, LSM6, PPIH, LSM7, LSM8, LSM1, LSM2, LSM4, TUT1, LSM3
Complex 02500: TRIM9, RELL2
Complex 02506: ITFG2, TMCO4, KICS2, KPTN, SZT2
Complex 02512: LYRM4, NFS1, CDNF
Complex 02517: ALDH8A1, ALDH1B1, ALDH6A1, PHGDH, ALDH2, ABAT, PEPD, OAT, GAA, ME2, ME1
Complex 02531: OTUD4, CORO6, GLI4, UACA, VTN
Complex 02535: H2BC5, NPM2, NPM1
Complex 02538: TAF7, OAF, TRAC
Complex 02542: EIF5A, UCHL1, DOHH, PNP
Complex 02545: C3orf62, CREBBP, CITED2, EP300, CCN2
Complex 02546: TFAP2A, EEFSEC
Complex 02551: RACGAP1, SHCBP1, SMNDC1, KIF23, LRWD1
Complex 02553: CYBRD1, MIER2, MIER1, CDYL2, CDYL